A biosynthetic gene cluster
Organism: Bacillus cereus ATCC 14579 (NCBI taxon 226900)
Biosynthetic class: ribosomal, RiPP (RiPP type Thiopeptide)
Locus: AE016877.1, positions 4977401-4998568. Evidence linking the locus to the compound: Knock-out studies
Annotation: completeness complete, quality questionable.

Genes, in cluster order
BC_5072 (AAP11941.1; 515 aa, - strand): ABC transporter ATP-binding protein. predicted role: transport
BC_5073 (AAP11942.1; 171 aa, - strand): Spermidine N1-acetyltransferase. predicted role: biosynthetic, additional; EC 2.3.1.57
BC_5074 (AAP11943.1; 123 aa, - strand): Transcriptional regulator, MerR family
BC_5075 (AAP11944.1; 141 aa, - strand): LSU ribosomal protein L11P
BC_5076 (AAP11945.1; 260 aa, - strand): Short chain dehydrogenase. predicted role: biosynthetic, additional; domain order PKS_KR
BC_5077 (AAP11946.1; 159 aa, - strand): hypothetical protein
BC_5078 (AAP11947.1; 141 aa, - strand): LSU ribosomal protein L11P
BC_5079 (AAP11948.1; 256 aa, - strand): Short chain dehydrogenase. predicted role: biosynthetic, additional
BC_5080 (AAP11949.1; 265 aa, - strand): Methyltransferase. predicted role: biosynthetic, additional; domain order oMT; EC 2.1.1.-
BC_5081 (AAP11950.1; 522 aa, - strand): NADH oxidase (NOXASE). predicted role: biosynthetic; domains PF00881; EC 1.6.99.3
BC_5082 (AAP11951.1; 325 aa, - strand): hypothetical protein
BC_5083 (AAP11952.1; 323 aa, - strand): Lantibiotic biosynthesis protein. predicted role: biosynthetic; domains Lant_dehydr_C
BC_5084 (AAP11953.1; 871 aa, - strand): Lanthionine biosynthesis protein. predicted role: biosynthetic; domains Lant_dehydr_N
BC_5085 (AAP11954.1; 547 aa, - strand): hypothetical Cytosolic Protein. predicted role: biosynthetic; domains YcaO, TIGR03604
BC_5086 (AAP11955.1; 503 aa, - strand): putative lantibiotic biosynthesis protein
BC_5087 (AAP11956.1; 52 aa, - strand): putative lantibiotic precursor peptide. predicted role: biosynthetic; domains thiostrepton
BC_5088 (AAP11957.1; 52 aa, - strand): putative lantibiotic precursor peptide. predicted role: biosynthetic; domains thiostrepton
BC_5089 (AAP11958.1; 52 aa, - strand): putative lantibiotic precursor peptide. predicted role: biosynthetic; domains thiostrepton
BC_5090 (AAP11959.1; 52 aa, - strand): putative lantibiotic precursor peptide. predicted role: biosynthetic; domains thiostrepton
BC_5091 (AAP11960.1; 247 aa, + strand): SnoK-like protein. predicted role: biosynthetic, additional; domains PhyH
BC_5092 (AAP11961.1; 110 aa, + strand): Glyoxalase/Bleomycin resistance protein/Dioxygenase superfamily

References: PMID 19196969, PMID 19246004

This cluster makes thiocillin I (MIBiG BGC0000612).

Compounds
thiocillin I: C48H49N13O10S6, 1159.2050 Da; SMILES C/C=C/1\C2=NC(=CS2)C(=O)NC(C3=NC(=CS3)C(=O)NC(C4=NC(=CS4)C5=C(C=CC(=N5)C6=NC(=CS6)C7=NC(=CS7)C(=O)N/C(=C/C)/C(=O)NCC(C)O)C8=NC(=CS8)C(=O)NC(C(=O)N1)C(C)O)C(C)O)C(C)(C)O; bioactivity: antibacterial; database ids pubchem:6446118